Organism: Homo sapiens
Source: kinase.com, family

Members (14):
EPHA1, EPHA10, EPHA2, EPHA3, EPHA4, EPHA5, EPHA6, EPHA7, EPHA8, EPHB1, EPHB2, EPHB3, EPHB4, EPHB6

Category: Eph